# hsa-miR-188-3p

Organism: Homo sapiens
Source: DIANA-TarBase

Experimentally supported targets (75):
ALDH6A1, ANAPC7, ARFGEF3, ATF2, ATRNL1, BCL9L, BPNT2, C8orf88, CANX, CCM2, CCPG1, CDH22, CLSTN3, CLTC, CNBP, CNOT2, DST, DUSP16, EIF4A1, ERP29, FAAH, FGFR1, GART, GRAMD2B, GSR,
HOMER2, IMP3, INHBA, KCNMA1, KDM6B, LARP4B, LRRFIP1, MESD, NF2, PAFAH1B2, PDCD4, PDE7A, PPM1E, PSMA4, PTP4A1, PTPN3, RAB18, RDX, RIMKLB, SCD, SLA, SOD2, SPATA2, SRGAP2C, SRSF8,
STAT3, STX3, SYT13, TENM3, THOC2, TLN1, UBL3, UNC119, WBP11, WDR70, WLS, XKR7, YPEL2, ZC3H12C, ZNF106, ZNF12, ZNF234, ZNF395, ZNF483, ZNF491, ZNF573, ZNF607, ZNF615, ZNF675, ZNF689
